Working model of IFI16/p204 recognizing dsDNA to active downstream signaling pathway
Structural mechanism of DNA recognition by the p204 HIN domain. Xiaojiao Fan, et al. Nucleic Acids Res. 2021 Mar 18;49(5):2959-2972. PMC7969034, F8

A working model of IFI16/p204 recognizing dsDNA to active downstream signaling pathway. In the absence of DNA, IFI16/p204 presents an extended conformation in the cytoplasm. Once recognizing dsDNA from invading virus, IFI16/p204 HINab domain synergistically binds to dsDNA. More HINab molecules bind to the long dsDNA and form a C-ring shaped structure around dsDNA. The binding of dsDNA stabilizes the dimerization of HINa domain, resulting in the adjacent N-terminal PYD domain are closer and aggregate to activate STING. Activated STING leads to the phosphorylation of TBK1 and IRF3 and induces the production of IFNβ and other proinflammatory cytokines to defend against the virus infection.

Automatic matches of the figure's words to Homo sapiens gene names (unchecked): IFI16, TBK1, IRF3
